Protein: Akap12 (A-kinase anchoring protein 12)
Organism: Rattus norvegicus
Source: PhosphoSitePlus regulatory sites
Protein type: Adaptor/scaffold
UniProt: Q5QD51

Modified sites with a known effect (2):
- S507 phosphorylation: SPLKKLFsSSGLKKL | function: molecular association, regulation | process: cell cycle regulation | protein binding: CCNE1 (disrupted); CCND1 (disrupted) | note: shown with PKC phosphorylated and nonphosphorylated AKAP12; in vivo permeable peptide/phosphopeptide experiments | PMID 10982843; 11820772
- S515 phosphorylation: SSGLKKLsGKKQKGK | function: molecular association, regulation | process: cell cycle regulation | protein binding: CCNE1 (disrupted); CCND1 (disrupted) | note: shown with PKC phosphorylated and nonphosphorylated AKAP12; in vivo permeable peptide/phosphopeptide experiments | PMID 10982843; 11820772
